Reaction catalysed:
- ecdysone + AH2 + O2 = 20-hydroxyecdysone + A + H2O
Rhea reactions: ecdysone + AH2 + O2 = 20-hydroxyecdysone + A + H2O (RHEA:14021)
Cofactors recorded on its proteins: heme (1)
Pathways recorded on its proteins:
- Steroid biosynthesis; ecdysteroid biosynthesis (1)

Swiss-Prot proteins (1 in 1 organisms):
- Drosophila melanogaster (Fruit fly): shd (Q9VUF8)

This is EC 1.14.99.22, ecdysone 20-monooxygenase.
Class: Oxidoreductases (EC 1.-.-.-) > Acting on paired donors, with incorporation or reduction of molecular oxygen. The oxygen incorporated need not be derived from O2 (EC 1.14.-.-) > Miscellaneous (EC 1.14.99.-)
Comments:
- An enzyme from insect fat body or malpighian tubules.
- NADPH can act as ultimate hydrogen donor.
